Canonical WNT/Beta-catenin pathway: “on” and “off” states
Multiple Targets of the Canonical WNT/β-Catenin Signaling in Cancers. Yves Lecarpentier, et al. Front Oncol. 2019;9:1248. PMC6876670, F2

The canonical WNT/β-catenin pathway: “on” and “off” states. The canonical WNT pathway can be in either “on-state” or “off-state.” In the “off state”, i.e., in the absence of WNT ligand or in the presence of the active form of the glycogen synthase kinase-3β (GSK-3β) (i.e., the unphosphorylated form GSK-3β), cytosolic β-catenin is phosphorylated by GSK-3β and undergoes the destruction process into the proteasome. In the “on-state,” a WNT ligand binds both FZD and LRP5/6 receptors. GSK-3β is then under the inactive form (i.e., the phosphorylated form pGSK-3β). This leads to activation of the phosphoprotein Disheveled (DSH). DSH recruits the destruction complex (pGSK-3β + AXIN +APC) to the plasma membrane, where AXIN directly binds the cytoplasmic tail of LRP5/6. APC is the adenomatous polyposis coli. Activation of DSH leads to the inhibition of both phosphorylation and degradation of β-catenin. β-catenin accumulates into the cytosol and then translocates to the nucleus to bind the LEF-TCF co-transcription factors. This induces the WNT-response gene transcription of numerous genes such as CYCLIN D1, cMYC, MCT1, PDK, fibronectin. DKK1 inhibits the canonical WNT signaling.

Candidate Homo sapiens genes, from OCR of the figure and alias matching: DKK1, LRP6, LRP5, APC, GSK3B, CTNNB1, CCND1
Candidate Mus musculus genes, from OCR of the figure and alias matching: Dkk1, Lrp6, Lrp5, Apc, Ctnnb1, Ccnd1
